Organism: Homo sapiens

Regulation collected from pathway and interaction resources:
BIRC6+RPS27A complex activates [this gene product] [SIGNOR; PMID 34199813]
BIRC6+UBA52 complex activates [this gene product] [SIGNOR; PMID 34199813]
BIRC6+UBB complex activates [this gene product] [SIGNOR; PMID 34199813]
BIRC6+UBC complex activates [this gene product] [SIGNOR; PMID 34199813]
RPS27A+UBE2A complex activates [this gene product] [SIGNOR; PMID 34199813]
RPS27A+UBE2B complex activates [this gene product] [SIGNOR; PMID 34199813]
RPS27A+UBE2C complex activates [this gene product] [SIGNOR; PMID 34199813]
RPS27A+UBE2D1 complex activates [this gene product] [SIGNOR; PMID 34199813]
RPS27A+UBE2D2 complex activates [this gene product] [SIGNOR; PMID 34199813]
RPS27A+UBE2D3 complex activates [this gene product] [SIGNOR; PMID 34199813]
RPS27A+UBE2D4 complex activates [this gene product] [SIGNOR; PMID 34199813]
RPS27A+UBE2E1 complex activates [this gene product] [SIGNOR; PMID 34199813]
RPS27A+UBE2E2 complex activates [this gene product] [SIGNOR; PMID 34199813]
RPS27A+UBE2E3 complex activates [this gene product] [SIGNOR; PMID 34199813]
RPS27A+UBE2G1 complex activates [this gene product] [SIGNOR; PMID 34199813]
RPS27A+UBE2G2 complex activates [this gene product] [SIGNOR; PMID 34199813]
RPS27A+UBE2H complex activates [this gene product] [SIGNOR; PMID 34199813]
RPS27A+UBE2I complex activates [this gene product] [SIGNOR; PMID 34199813]
RPS27A+UBE2J1 complex activates [this gene product] [SIGNOR; PMID 34199813]
RPS27A+UBE2J2 complex activates [this gene product] [SIGNOR; PMID 34199813]
RPS27A+UBE2K complex activates [this gene product] [SIGNOR; PMID 34199813]
RPS27A+UBE2L3 complex activates [this gene product] [SIGNOR; PMID 34199813]
RPS27A+UBE2L5 complex activates [this gene product] [SIGNOR; PMID 34199813]
RPS27A+UBE2L6 complex activates [this gene product] [SIGNOR; PMID 34199813]
RPS27A+UBE2M complex activates [this gene product] [SIGNOR; PMID 34199813]
RPS27A+UBE2N complex activates [this gene product] [SIGNOR; PMID 34199813]
RPS27A+UBE2NL complex activates [this gene product] [SIGNOR; PMID 34199813]
RPS27A+UBE2Q1 complex activates [this gene product] [SIGNOR; PMID 34199813]
RPS27A+UBE2Q2 complex activates [this gene product] [SIGNOR; PMID 34199813]
RPS27A+UBE2R2 complex activates [this gene product] [SIGNOR; PMID 34199813]
RPS27A+UBE2S complex activates [this gene product] [SIGNOR; PMID 34199813]
RPS27A+UBE2T complex activates [this gene product] [SIGNOR; PMID 34199813]
RPS27A+UBE2U complex activates [this gene product] [SIGNOR; PMID 34199813]
RPS27A+UBE2V1 complex activates [this gene product] [SIGNOR; PMID 34199813]
RPS27A+UBE2V2 complex activates [this gene product] [SIGNOR; PMID 34199813]
RPS27A+UBE2W complex activates [this gene product] [SIGNOR; PMID 34199813]
RPS27A+UBE2Z complex activates [this gene product] [SIGNOR; PMID 34199813]
UBA52+UBE2A complex activates [this gene product] [SIGNOR; PMID 34199813]
UBA52+UBE2B complex activates [this gene product] [SIGNOR; PMID 34199813]
UBA52+UBE2C complex activates [this gene product] [SIGNOR; PMID 34199813]
UBA52+UBE2D1 complex activates [this gene product] [SIGNOR; PMID 34199813]
UBA52+UBE2D2 complex activates [this gene product] [SIGNOR; PMID 34199813]
UBA52+UBE2D3 complex activates [this gene product] [SIGNOR; PMID 34199813]
UBA52+UBE2D4 complex activates [this gene product] [SIGNOR; PMID 34199813]
UBA52+UBE2E1 complex activates [this gene product] [SIGNOR; PMID 34199813]
UBA52+UBE2E2 complex activates [this gene product] [SIGNOR; PMID 34199813]
UBA52+UBE2E3 complex activates [this gene product] [SIGNOR; PMID 34199813]
UBA52+UBE2G1 complex activates [this gene product] [SIGNOR; PMID 34199813]
UBA52+UBE2G2 complex activates [this gene product] [SIGNOR; PMID 34199813]
UBA52+UBE2H complex activates [this gene product] [SIGNOR; PMID 34199813]
UBA52+UBE2I complex activates [this gene product] [SIGNOR; PMID 34199813]
UBA52+UBE2J1 complex activates [this gene product] [SIGNOR; PMID 34199813]
UBA52+UBE2J2 complex activates [this gene product] [SIGNOR; PMID 34199813]
UBA52+UBE2K complex activates [this gene product] [SIGNOR; PMID 34199813]
UBA52+UBE2L3 complex activates [this gene product] [SIGNOR; PMID 34199813]
UBA52+UBE2L5 complex activates [this gene product] [SIGNOR; PMID 34199813]
UBA52+UBE2L6 complex activates [this gene product] [SIGNOR; PMID 34199813]
UBA52+UBE2M complex activates [this gene product] [SIGNOR; PMID 34199813]
UBA52+UBE2N complex activates [this gene product] [SIGNOR; PMID 34199813]
UBA52+UBE2NL complex activates [this gene product] [SIGNOR; PMID 34199813]
UBA52+UBE2Q1 complex activates [this gene product] [SIGNOR; PMID 34199813]
UBA52+UBE2Q2 complex activates [this gene product] [SIGNOR; PMID 34199813]
UBA52+UBE2R2 complex activates [this gene product] [SIGNOR; PMID 34199813]
UBA52+UBE2S complex activates [this gene product] [SIGNOR; PMID 34199813]
UBA52+UBE2T complex activates [this gene product] [SIGNOR; PMID 34199813]
UBA52+UBE2U complex activates [this gene product] [SIGNOR; PMID 34199813]
UBA52+UBE2V1 complex activates [this gene product] [SIGNOR; PMID 34199813]
UBA52+UBE2V2 complex activates [this gene product] [SIGNOR; PMID 34199813]
UBA52+UBE2W complex activates [this gene product] [SIGNOR; PMID 34199813]
UBA52+UBE2Z complex activates [this gene product] [SIGNOR; PMID 34199813]
UBB+UBE2A complex activates [this gene product] [SIGNOR; PMID 34199813]
UBB+UBE2B complex activates [this gene product] [SIGNOR; PMID 34199813]
UBB+UBE2C complex activates [this gene product] [SIGNOR; PMID 34199813]
UBB+UBE2D1 complex activates [this gene product] [SIGNOR; PMID 34199813]
UBB+UBE2D2 complex activates [this gene product] [SIGNOR; PMID 34199813]
UBB+UBE2D3 complex activates [this gene product] [SIGNOR; PMID 34199813]
UBB+UBE2D4 complex activates [this gene product] [SIGNOR; PMID 34199813]
UBB+UBE2E1 complex activates [this gene product] [SIGNOR; PMID 34199813]
UBB+UBE2E2 complex activates [this gene product] [SIGNOR; PMID 34199813]
UBB+UBE2E3 complex activates [this gene product] [SIGNOR; PMID 34199813]
UBB+UBE2G1 complex activates [this gene product] [SIGNOR; PMID 34199813]
UBB+UBE2G2 complex activates [this gene product] [SIGNOR; PMID 34199813]
UBB+UBE2H complex activates [this gene product] [SIGNOR; PMID 34199813]
UBB+UBE2I complex activates [this gene product] [SIGNOR; PMID 34199813]
UBB+UBE2J1 complex activates [this gene product] [SIGNOR; PMID 34199813]
UBB+UBE2J2 complex activates [this gene product] [SIGNOR; PMID 34199813]
UBB+UBE2K complex activates [this gene product] [SIGNOR; PMID 34199813]
UBB+UBE2L3 complex activates [this gene product] [SIGNOR; PMID 34199813]
UBB+UBE2L5 complex activates [this gene product] [SIGNOR; PMID 34199813]
UBB+UBE2L6 complex activates [this gene product] [SIGNOR; PMID 34199813]
UBB+UBE2M complex activates [this gene product] [SIGNOR; PMID 34199813]
UBB+UBE2N complex activates [this gene product] [SIGNOR; PMID 34199813]
UBB+UBE2NL complex activates [this gene product] [SIGNOR; PMID 34199813]
UBB+UBE2Q1 complex activates [this gene product] [SIGNOR; PMID 34199813]
UBB+UBE2Q2 complex activates [this gene product] [SIGNOR; PMID 34199813]
UBB+UBE2R2 complex activates [this gene product] [SIGNOR; PMID 34199813]
UBB+UBE2S complex activates [this gene product] [SIGNOR; PMID 34199813]
UBB+UBE2T complex activates [this gene product] [SIGNOR; PMID 34199813]
UBB+UBE2U complex activates [this gene product] [SIGNOR; PMID 34199813]
UBB+UBE2V1 complex activates [this gene product] [SIGNOR; PMID 34199813]
UBB+UBE2V2 complex activates [this gene product] [SIGNOR; PMID 34199813]
UBB+UBE2W complex activates [this gene product] [SIGNOR; PMID 34199813]
UBB+UBE2Z complex activates [this gene product] [SIGNOR; PMID 34199813]
UBC+UBE2A complex activates [this gene product] [SIGNOR; PMID 34199813]
UBC+UBE2B complex activates [this gene product] [SIGNOR; PMID 34199813]
UBC+UBE2C complex activates [this gene product] [SIGNOR; PMID 34199813]
UBC+UBE2D1 complex activates [this gene product] [SIGNOR; PMID 34199813]
UBC+UBE2D2 complex activates [this gene product] [SIGNOR; PMID 34199813]
UBC+UBE2D3 complex activates [this gene product] [SIGNOR; PMID 34199813]
UBC+UBE2D4 complex activates [this gene product] [SIGNOR; PMID 34199813]
UBC+UBE2E1 complex activates [this gene product] [SIGNOR; PMID 34199813]
UBC+UBE2E2 complex activates [this gene product] [SIGNOR; PMID 34199813]
UBC+UBE2E3 complex activates [this gene product] [SIGNOR; PMID 34199813]
UBC+UBE2G1 complex activates [this gene product] [SIGNOR; PMID 34199813]
UBC+UBE2G2 complex activates [this gene product] [SIGNOR; PMID 34199813]
UBC+UBE2H complex activates [this gene product] [SIGNOR; PMID 34199813]
UBC+UBE2I complex activates [this gene product] [SIGNOR; PMID 34199813]
UBC+UBE2J1 complex activates [this gene product] [SIGNOR; PMID 34199813]
UBC+UBE2J2 complex activates [this gene product] [SIGNOR; PMID 34199813]
UBC+UBE2K complex activates [this gene product] [SIGNOR; PMID 34199813]
UBC+UBE2L3 complex activates [this gene product] [SIGNOR; PMID 34199813]
UBC+UBE2L5 complex activates [this gene product] [SIGNOR; PMID 34199813]
UBC+UBE2L6 complex activates [this gene product] [SIGNOR; PMID 34199813]
UBC+UBE2M complex activates [this gene product] [SIGNOR; PMID 34199813]
UBC+UBE2N complex activates [this gene product] [SIGNOR; PMID 34199813]
UBC+UBE2NL complex activates [this gene product] [SIGNOR; PMID 34199813]
UBC+UBE2Q1 complex activates [this gene product] [SIGNOR; PMID 34199813]
UBC+UBE2Q2 complex activates [this gene product] [SIGNOR; PMID 34199813]
UBC+UBE2R2 complex activates [this gene product] [SIGNOR; PMID 34199813]
UBC+UBE2S complex activates [this gene product] [SIGNOR; PMID 34199813]
UBC+UBE2T complex activates [this gene product] [SIGNOR; PMID 34199813]
UBC+UBE2U complex activates [this gene product] [SIGNOR; PMID 34199813]
UBC+UBE2V1 complex activates [this gene product] [SIGNOR; PMID 34199813]
UBC+UBE2V2 complex activates [this gene product] [SIGNOR; PMID 34199813]
UBC+UBE2W complex activates [this gene product] [SIGNOR; PMID 34199813]
UBC+UBE2Z complex activates [this gene product] [SIGNOR; PMID 34199813]
Signalling regulators without a cited paper, each activates [this gene product]: CALM1, CALM2, CALM3, PPP3CA, PPP3CB, PPP3R1 [Wang]
AR (Androgen receptor) regulates transcription of [this gene product] [HTRIdb; PMID 20610535]
Transcription factors without a cited paper, each regulates transcription of [this gene product]: E2F1 [PAZAR, RegNetwork, TRED, DoRothEA confidence A]
Binding partners, no direction known: CEP76 [HuRI, IntAct; PMID 25416956, 32296183]; TP53 [HINT, Lit-BM-17; PMID 23370271, 31715145]

Intercellular roles and location: cell surface, intracellular, transmembrane, transmembrane predicted

Target: RNF128
Identifier: Q8TEB7
Protein name: E3 ubiquitin-protein ligase RNF128